Bardet-Biedl syndrome 7 protein
KEGG ortholog K16749
Symbol: BBS7

[Diseases]
  Bardet-Biedl syndrome (H00418)

[Functional classification]
  KEGG Orthology (KO) > Brite Hierarchies > Protein families: signaling and cellular processes > Cilium and associated proteins
  Cilium and associated proteins > Primary cilia and associated proteins > BBSome

[Genes in model organisms]
  Homo sapiens (human): BBS7
  Mus musculus (house mouse): Bbs7
  Caenorhabditis elegans (nematode): osm-12
  Rattus norvegicus (rat): Bbs7
  Danio rerio (zebrafish): bbs7

[Cross-references]
  GO: 0034464

[References]
  Oeffner F et al. Novel interaction partners of Bardet-Biedl syndrome proteins. Cell Motil Cytoskeleton 65:143-55 (2008) PMID:18000879
  Nachury MV et al. A core complex of BBS proteins cooperates with the GTPase Rab8 to promote ciliary membrane biogenesis. Cell 129:1201-13 (2007) PMID:17574030
